Organism: Burkholderia glumae BGR1
Source: RegPrecise 3
Regulator type: Transcription factor
Size: 1 genes in 1 operons
Method: comparative genomics reconstruction; positions are relative to the first gene's start codon

Regulated operons:
Operon PF00583
  Site: CGTGGCACCAG-(13)-ACGGGTTCTTC-(2)-TTCGGGCCGCG at -94 (score 9.6)
  PF00583 (bglu_2g15330): GCN5-related N-acetyltransferase

Regulon: PdxW regulon
Biological process: Pyridoxine/pyridoxal homeostasis
Effector: Pyridoxal-5-phosphate
Regulator family: GntR/MocR
Regulator locus tag: bglu_2g17640
Regulog: PdxW - Burkholderia
